UTP and CTP de novo biosynthesis

Organisms with evidence: Saccharomyces cerevisiae, Homo sapiens, Escherichia coli, Arabidopsis thaliana
Source: PlantCyc 17.0

Identifier: PWY-7176
Pathway class: Pyrimidine Ribonucleotide De Novo Biosynthesis
Part of: superpathway of pyrimidine nucleobases salvage; superpathway of pyrimidine ribonucleosides salvage; superpathway of pyrimidine ribonucleotides de novo biosynthesis
Linked pathways: CTP -> pyrimidine deoxyribonucleotides de novo biosynthesis I -> UTP and CTP dephosphorylation I; UMP -> pyrimidine nucleobases salvage I -> UMP biosynthesis I
Expected taxonomic range: Archaea; Eukaryota; Bacteria
References: PMID 11912132, 9488696, 2113467, 15604701, 15927941, 12506203

Summary:
General Background Pyrimidine and purine nucleotides are found in all living organisms. They are essential components of nucleic acids, and play a crucial role in growth, development and reproduction, as well as in a large number of essential metabolic progressions such as interconversions from sugars to polysaccharides, glycoproteins and phospholipids [PMID 9576794, 12369616, 16024685, 16669783]. The de novo pyrimidine nucleotide biosynthetic pathway (see UMP biosynthesis I) converts hydrogencarbonate, L-glutamine, L-aspartate and 5-phospho-α-D-ribose 1-diphosphate (PRPP) to UMP (UMP). This pathway appears to be one of the most ancient biochemical pathways as it is evolutionary conserved in all species. UMP is subsequently converted to other pyrimidines, as described in this pathway. About This Pathway The de novo biosynthesis of pyrimidine nucleotides starts with UMP, and proceeds via UDP to UTP. CTP is only formed de novo by deamination of UTP. The first enzyme of the pathway, UMP kinase, catalyzes the phosphorylation of UMP to form UDP. The eukaryotic enzyme also catalyzes the phosphorylation of CMP to CDP, and was thus named UMP/CMP kinase [PMID 15604701]. The next enzyme in the pathway, nucleoside diphosphate kinase (NDK), catalyzes a reaction in which the terminal phosphate of a nucleoside-triphosphate is transferred to a nucleoside-diphosphate - in this case, the transfer of a phosphate from the purine ATP to the pyrimidine UDP, forming UTP. The enzyme has a broad substrate specificity, and is involved in the biosynthesis of several nucleoside-triphosphates, including formation of CTP from CDP. In the plant Arabidopsis thaliana the enzyme is encoded by a small gene family and has been demonstrated to mediate polar auxin transport [PMID 15927941] and interact with other proteins conferring stress tolerance [PMID 12506203]. Interconversion between thymidine and cytidine nucleotides is made possible by the glutamine (or ammonia)-dependent enzyme CTP synthase.

Reaction steps:
1. ATP + UMP => ADP + UDP (EC 2.7.4.22, 2.7.4.14; RXN-12002)
   enzyme: UMP kinase [Arabidopsis thaliana], encoded by AT5G26667; evidence: PMID 9576794, 9784243. Note: The cDNA encoding a UMP/CMP kinase catalyzing the phosphorylation of uridine-5'-monophosphate (UMP) to form uridine-5'-diphosphate (UDP) was isolated from Arabidopsis thaliana. The enzyme expressed a comparable activity towards cytidine-5'-monophosphate (CMP) to form the corresponding diphosphate (CDP) and was therefore named UMP/CMP kinase. The data obtained fit a random Bi-Bi reaction mechanism. The molecular function was confirmed twofold, first by functional complementation of a UMP/CMP kinase deficient yeast mutant and second by characterization of the recombinant protein expressed in and purified from E. coli. Site-directed mutagenesis demonstrated the importance of the characteristic glycine-rich sequence GGPG(S/A)GK for ATP binding and enzyme catalysis.
2. ATP + UDP => ADP + UTP (EC 2.7.4.6; UDPKIN-RXN)
   enzyme: UDP kinase [Arabidopsis thaliana], encoded by AT4G09320; evidence: PMID 15465053. Note: Nucleoside diphosphate kinase (NDPK) is a ubiquitous housekeeping enzyme that catalyzes the transfer of a γ-phosphoryl group from a nucleoside triphosphate (NTP) to a nucleoside diphosphate (NDP) via a transient phosphorylation of a conserved histidine residue. While all of the eukaryotic NDPKs are homohexamers, some of the prokaryotic enzymes are homotetramers. In plants, NDPKs are involved in responses to heat stress, UV-B light signaling, growth, reactive oxygen species signaling, and phytochrome signaling. Arabidopsis thaliana expresses four NDPKs, which have been named NDPK1, NDPK2, NDPK3 and NDPK4. The main difference among the different isoforms involves their regulation. For example. NDPK2 is activated by phytochromes, while NDPK1 is not. The NDPK1, NDPK2 and NDPK3 proteins were purified and crystalized, and the crystal structures were reported.
   enzyme: nucleoside-diphosphate kinase [Arabidopsis thaliana], encoded by AT5G63310; evidence: PMID 15465053, 15561724, 12506203, 15927941. Note: The cDNA encoding nucleoside diphosphate kinase 2 (AtNDK-2) was identified from Arabidopsis thaliana and recombinant expressed in E. coli. The molecular function of catalyzing the exchange transfer of a γ-phosphoryl group from a nucleoside triphosphate to a nucleoside diphosphate was confirmed with purified recombinant protein and the structure and mode of action demonstrated in the crystallized protein. AtNDK-2 has been shown to be involved in the phytochrome mediated growth and developmental processes by interacting with the C-terminal domain of phytochrome A (PhyA). In addition AtNDK-2 takes part in cellular redox regulation by interacting with activated mitogen-activated protein kinases (MAPKs) conferring tolerance to environmental stresses such as reactive oxygen species (ROS) accumulation. Furthermore, AtNDK-2 has been reported to be involved in auxin-regulated processes, particularly through the mediation of polar auxin transport.
3. ATP + UTP + L-glutamine + H2O => 2 H+ + ADP + phosphate + CTP + L-glutamate (EC 6.3.4.2; CTPSYN-RXN)
   no enzyme is linked to this step in the database

Genes (3): AT5G26667, AT4G09320, AT5G63310
